# translocation protein SEC72
KEGG ortholog K12274
Symbol: SEC72

[Genes in model organisms]
  Saccharomyces cerevisiae (budding yeast): SEC72
  Schizosaccharomyces pombe (fission yeast): sec67
